Caption: Schematic representation of team-specific flavonoid biosynthetic pathway. All the enzymes acronyms are followed by its EC number. Orange boxes- Dihydroflavonols, Blue- Leucoanthocyanins, Red- Flavonols, Orange- Flavan-3-ols/Catechins, Brown- Cyanidins, Purple- Epicatechins.
Paper: Virtual screening and docking analysis of novel ligands for selective enhancement of tea (Camellia sinensis) flavonoids. Anusha Majumder, et al. Food Chem X. 2022 Mar 30;13:100212. PMC9039891, F1
Pathway figure: Virtual screening and docking analysis of novel ligands for selective enhancement of tea (Camellia sinensis) flavonoids
